Xylometazoline Predicted Metabolism Pathway (SMP0174852, PW176534)

Organism: Homo sapiens
Category: Metabolite Pathway / Metabolic

Summary:
Metabolites of Xylometazoline are predicted with biotransformer.

Proteins:
Cytochrome P450 1A2 (CYP1A2, P05177); Cytochrome P450 3A4 (CYP3A4, P08684)

Compounds and other labels in the diagram:
Liver; Xylometazoline

References:
PMID 35536252, PMID 2575218, PMID 3755823, PMID 3462722, PMID 11181494, PMID 3460094, PMID 3267210